Organism: Streptococcus pneumoniae serotype 2 (strain D39 / NCTC 7466)

Member: Thymidylate synthase, gene thyA (SPD_0581), UniProt Q04LL8, EC 2.1.1.45
  dUMP + (6R)-5,10-methylene-5,6,7,8-tetrahydrofolate = 7,8-dihydrofolate + dTMP [RHEA:12104]
  Location: Cytoplasm
  Evidence for the pathway: by sequence model

Pathway: dTTP biosynthesis (pyrimidine metabolism) in Streptococcus pneumoniae serotype 2 (strain D39 / NCTC 7466).
